ARRB2
Type: protein
Organism: Homo sapiens
Identifier: P32121
Protein name: Beta-arrestin-2

Targets:
- ARRB2 up-regulates the activity of INPP5D by binding. PMID 24817116
- ARRB2 up-regulates KIF3A by binding. PMID 16908539, PMID 23074268
- ARRB2 stabilizes MDM2 by binding. PMID 12488444
- ARRB2 down-regulates the activity of ADRB1 by binding. PMID 2163110
- ARRB2 down-regulates the activity of ADRB2 by binding. PMID 2163110
- ARRB2 down-regulates the activity of SLC9A5 by relocalization. PMID 21296876